MNXR180358: TR_met105_c_m

Reaction: acrylonitrile [side 1] = acrylonitrile [side 2]
Mass and charge balanced. Transport between compartments.
Compounds:
- acrylonitrile (MNXM4430; chebi:28217), C3H3N, charge 0, SMILES C=CC#N

The same reaction in each source database:
- ModelSEED rxn33678 (TR_met105_c_m): Vinyl cyanide [inside] = Vinyl cyanide [outside]
